7,8-dihydroneopterin triphosphate biosynthesis in Burkholderia cenocepacia (strain HI2424)

Class: Cofactor biosynthesis

Sub-pathway: 7,8-dihydroneopterin triphosphate from GTP
Step 1 of 1: GTP cyclohydrolase FolE2 1, gene folE2-1 (Bcen2424_3880), UniProt A0AYZ1, EC 3.5.4.16
  GTP + H2O = 7,8-dihydroneopterin 3'-triphosphate + formate + H(+) [RHEA:17473]
  Evidence for the pathway: by sequence model
Step 1 of 1: GTP cyclohydrolase FolE2 2, gene folE2-2 (Bcen2424_5331), UniProt A0B338, EC 3.5.4.16
  GTP + H2O = 7,8-dihydroneopterin 3'-triphosphate + formate + H(+) [RHEA:17473]
  Function: Converts GTP to 7,8-dihydroneopterin triphosphate.
  Evidence for the pathway: by sequence model
